MNXR120006: reaction in the MetaNetX namespace

Reaction: O-[3-nitro-5-(oxidonitroso)-4-oxocyclohex-2-en-1-ylidenenitroso]oxidanidolate (MNXM1101967) + a reduced factor 420 (MNXM5291) = O-[5-(hydroxynitroso)-3-(oxidonitroso)-2-oxocyclohexylidenenitroso]oxidanidolate (MNXM147523) + an oxidized factor 420 (MNXM737667)
Not balanced or not checked.
EC numbers: 1.3.98

The same reaction in each source database:
- MetaCyc RXN-16310: O-[5-(hydroxynitroso)-3-(oxidonitroso)-2-oxocyclohexylidenenitroso]oxidanidolate + an oxidized factor 420 <= O-[3-nitro-5-(oxidonitroso)-4-oxocyclohex-2-en-1-ylidenenitroso]oxidanidolate + a reduced factor 420
